Curated chemical-gene interactions, Comparative Toxicogenomics Database
Organism: Gallus gallus

Interactions in context:
- the compound inhibits the reaction [Staurosporine results in increased activity of CASP3 protein] (PMID 14642398)
- the compound inhibits the reaction [2,2'-azobis(2-amidinopropane) results in increased degradation of LYZ protein] (PMID 11322927)

Effects on cell and tissue processes:
- the compound inhibits the reaction [Staurosporine results in increased positive regulation of reactive oxygen species biosynthetic process], in Retinal Neurons, Cells, Cultured (PMID 14642398)

Compound: 6-hydroxy-2,5,7,8-tetramethylchroman-2-carboxylic acid (MeSH C010643)
